Trifluoperazine
Rattus norvegicus, Comparative Toxicogenomics Database, MeSH D014268

Trifluoperazine results in decreased expression of protein:
- Ache (PMID 15232633)

Trifluoperazine results in decreased activity of protein:
- Kcnn2 (PMID 10915830)

Trifluoperazine results in increased expression of mRNA:
- Mt1a (PMID 8128501)

Interactions in context:
- energostim inhibits the reaction [Trifluoperazine results in decreased expression of ACHE protein] (PMID 15232633)
- Trifluoperazine inhibits the reaction [Cadmium Chloride results in increased phosphorylation of AKT1 protein] (PMID 19233221)
- Trifluoperazine inhibits the reaction [Cadmium Chloride results in increased phosphorylation of and results in increased activity of AKT1 protein] (PMID 21544200)
- Trifluoperazine inhibits the reaction [Cadmium Chloride results in increased phosphorylation of CAMK2A protein] (PMID 19233221)
- Trifluoperazine inhibits the reaction [Cadmium Chloride results in increased cleavage of and results in increased activity of CASP3 protein] (PMID 21544200)
- Trifluoperazine inhibits the reaction [Cadmium Chloride results in increased phosphorylation of EIF4EBP1 protein] (PMID 21544200)
- Trifluoperazine inhibits the reaction [Cadmium Chloride results in increased phosphorylation of and results in increased activity of MAPK1 protein] (PMID 21544200)
- Trifluoperazine inhibits the reaction [Dinoprost results in increased activity of MAPK1 protein] (PMID 11914123)
- Trifluoperazine inhibits the reaction [[Norepinephrine co-treated with Timolol] results in increased activity of MAPK1 protein] (PMID 11914123)
- Trifluoperazine inhibits the reaction [Cadmium Chloride results in increased phosphorylation of and results in increased activity of MAPK14 protein] (PMID 21544200)
- Trifluoperazine inhibits the reaction [Cadmium Chloride results in increased phosphorylation of and results in increased activity of MAPK3 protein] (PMID 21544200)
- Trifluoperazine inhibits the reaction [Dinoprost results in increased activity of MAPK3 protein] (PMID 11914123)
- Trifluoperazine inhibits the reaction [[Norepinephrine co-treated with Timolol] results in increased activity of MAPK3 protein] (PMID 11914123)
- Trifluoperazine inhibits the reaction [Cadmium Chloride results in increased phosphorylation of and results in increased activity of MAPK8 protein] (PMID 21544200)
- Trifluoperazine inhibits the reaction [Cadmium Chloride results in increased phosphorylation of and results in increased activity of MAPK9 protein] (PMID 21544200)
- Trifluoperazine inhibits the reaction [Cadmium Chloride results in increased phosphorylation of MTOR protein] (PMID 21544200)
- Trifluoperazine inhibits the reaction [Cadmium Chloride results in increased phosphorylation of MYL9 protein] (PMID 19233221)
- Trifluoperazine inhibits the reaction [Ionomycin results in increased phosphorylation of MYL9 protein] (PMID 19233221)
- Trifluoperazine inhibits the reaction [Rotenone results in decreased expression of NEFL mRNA] (PMID 31969611)
- Trifluoperazine inhibits the reaction [Cadmium Chloride results in increased cleavage of PARP1 protein] (PMID 21544200)
- Trifluoperazine inhibits the reaction [Cadmium Chloride results in increased phosphorylation of RPS6KB1 protein] (PMID 21544200)

Effects on cell and tissue processes:
- [Trifluoperazine co-treated with Fructose] results in decreased apoptotic process, in Hepatocytes, Cells, Cultured (PMID 14680689)
- Trifluoperazine inhibits the reaction [Risperidone results in increased glutathione catabolic process], in Hepatocytes (PMID 27387968)
- Trifluoperazine inhibits the reaction [p-Methoxy-N-methylphenethylamine results in increased histamine secretion mediated by immunoglobulin], in Mast Cells (PMID 6188703)
- Trifluoperazine results in increased histamine secretion mediated by immunoglobulin, in Mast Cells (PMID 6188703)
- Trifluoperazine inhibits the reaction [Risperidone results in increased mitochondrial depolarization], in Hepatocytes (PMID 27387968)
- Trifluoperazine inhibits the reaction [Risperidone results in increased negative regulation of cell growth], in Hepatocytes (PMID 27387968)
- Trifluoperazine results in increased positive regulation of cell death, in Liver, Cell Line, Tumor (PMID 25686698)
- Trifluoperazine results in decreased positive regulation of mitochondrial membrane potential, in Liver, Cell Line, Tumor (PMID 25686698)
- Trifluoperazine inhibits the reaction [Risperidone results in increased positive regulation of reactive oxygen species biosynthetic process], in Hepatocytes (PMID 27387968)
- [Trifluoperazine co-treated with Fructose] affects regulation of mitochondrial membrane potential, in Hepatocytes, Cells, Cultured (PMID 14680689)
- Trifluoperazine results in decreased regulation of plasma membrane organization, in Liver, Cell Line, Tumor (PMID 25686698)
- Trifluoperazine inhibits the reaction [Acetylcholine results in increased smooth muscle contraction], in Urinary Bladder, Muscle, Smooth (PMID 35498220)
- Trifluoperazine inhibits the reaction [cadmium sulfate inhibits the reaction [Acetylcholine results in increased smooth muscle contraction]], in Urinary Bladder, Muscle, Smooth (PMID 35498220)
- Trifluoperazine inhibits the reaction [Norepinephrine results in increased vasoconstriction], in Kidney (PMID 3080585)
